# Neurodegeneration with brain iron accumulation (NBIA)
Organism: Homo sapiens
Source: DisGeNet, disease

Members (2):
- PANK2, WDR45